Type: protein
Organism: Homo sapiens

Targets:
[this protein] down-regulates Apoptosis (phenotype) (indirect). PMID 1286168
[this protein] down-regulates the activity of CYCS (indirect). PMID 12624108
[this protein] down-regulates Cell_death (phenotype) (indirect). PMID 1286168
[this protein] down-regulates DIABLO (indirect). PMID 14585074
[this protein] down-regulates HTRA2 (indirect). PMID 14585074
[this protein] down-regulates BAK1 by binding. PMID 17289999, PMID 9463381
[this protein] down-regulates the activity of BAX by binding. PMID 8183370
[this protein] down-regulates BECN1 by binding. PMID 17446862, PMID 17643073, PMID 18570871

Regulator: BCL2
Identifier: P10415
Protein name: Apoptosis regulator Bcl-2